(25R)-3alpha,7alpha-dihydroxy-5beta-cholestan-26-oyl-CoA(4-) (Homo sapiens): relations recorded in HumanCyc
The pairs below are inferred automatically from reactions and complexes. Any citations are for those, not for the pair itself.

(25R)-3alpha,7alpha-dihydroxy-5beta-cholestan-26-oyl-CoA(4-) is produced from (25R)-3alpha,7alpha-dihydroxy-5beta-cholestan-26-oate; (25S)-3alpha,7alpha-Dihydroxy-5beta-cholestanoyl-CoA; coenzyme A(4-).
(25R)-3alpha,7alpha-dihydroxy-5beta-cholestan-26-oyl-CoA(4-) is used to produce (25S)-3alpha,7alpha-Dihydroxy-5beta-cholestanoyl-CoA.